Ortholog: photosystem I subunit XI
KEGG ortholog K02699
Symbol: psaL

Pathways
  Photosynthesis (map00195)
  Metabolic pathways (map01100)

Functional classification
  KEGG Orthology (KO) > Brite Hierarchies > Protein families: metabolism > Photosynthesis proteins
  Photosynthesis proteins > Photosystem and electron transport system > Photosystem I (P700 chlorophyll a) [OT] > Other common subunits

Genes in model organisms
  Arabidopsis thaliana (thale cress): PSAL
  Oryza sativa japonica (Japanese rice): 4352085
  Synechocystis sp. PCC 6803: psaL
